2-amino-4-chlorophenol
Homo sapiens, Comparative Toxicogenomics Database, MeSH C027296

Interactions in context:
- REDIC1 gene SNP affects the susceptibility to 2-amino-4-chlorophenol (PMID 25622337)
